dinotefuran
Rattus norvegicus, Comparative Toxicogenomics Database, MeSH C465368

Interactions in context:
- dinotefuran results in increased activity of [NACHRA8 protein co-treated with CHRNB2 protein] (PMID 25459289)
- dinotefuran results in increased activity of [NACHRALPHA1 protein co-treated with CHRNB2 protein] (PMID 16981889, 25459289)
